EC 1.3.99.19: quinoline-4-carboxylate 2-oxidoreductase

Other names: quinaldic acid 4-oxidoreductase; quinoline-4-carboxylic acid 2-oxidoreductase
Class: Oxidoreductases (EC 1.-.-.-) > Acting on the CH-CH group of donors (EC 1.3.-.-) > With other acceptors (EC 1.3.99.-)
Reaction catalysed:
- quinoline-4-carboxylate + A + H2O = 2-oxo-1,2-dihydroquinoline-4-carboxylate + AH2
Rhea reactions: quinoline-4-carboxylate + A + H2O = 2-oxo-1,2-dihydroquinoline-4-carboxylate + AH2 (RHEA:14949)
Comments:
- Quinoline, 4-methylquinoline and 4-chloroquinoline can also serve as substrates for the enzyme from Agrobacterium sp. 1B.
- Iodonitrotetrazolium chloride, thionine, menadione and 2,6-dichlorophenolindophenol can act as electron acceptors.
